Pathway: protoheme biosynthesis
Organism: Salmonella agona (strain SL483)

Class: Porphyrin-containing compound metabolism

Sub-pathway: protoheme from protoporphyrin-IX
Step 1 of 1: Ferrochelatase, gene hemH (SeAg_B0535), UniProt B5EXN2, EC 4.98.1.1
  heme b + 2 H(+) = protoporphyrin IX + Fe(2+) [RHEA:22584]
  Location: Cytoplasm
  Evidence for the pathway: by sequence model
